molybdopterin adenylyltransferase
EC 2.7.7.75
Class: Transferases > Transferring phosphorus-containing groups > Nucleotidyltransferases
Systematic name: ATP:molybdopterin adenylyltransferase
Also called: MogA; Cnx1 (ambiguous)

Reaction:
ATP + molybdopterin = diphosphate + adenylyl-molybdopterin

Reactions in KEGG:
ATP + Molybdopterin <=> Diphosphate + Adenylated molybdopterin (R09726)

Substrates:
ATP; molybdopterin

Products:
diphosphate; adenylyl-molybdopterin

Pathways:
Folate biosynthesis (map00790)
Metabolic pathways (map01100)

Comment:
Catalyses the activation of molybdopterin for molybdenum insertion. In eukaryotes, this reaction is catalysed by the C-terminal domain of a fusion protein that also includes molybdopterin molybdotransferase (EC 2.10.1.1). The reaction requires a divalent cation such as Mg2+ or Mn2+.

Orthologs:
gephyrin (GPHN, K15376): human GPHN; Arabidopsis B73
molybdopterin adenylyltransferase (moaB, K03638): E. coli moaB
molybdopterin adenylyltransferase (mogA, K03831): E. coli mog

History:
EC 2.7.7.75 created 2011

References:
Nichols JD and Rajagopalan KV. In vitro molybdenum ligation to molybdopterin using purified components. J Biol Chem 280:7817-22 (2005) PMID:15632135
Kuper J et al. Mutations in the molybdenum cofactor biosynthetic protein Cnx1G from Arabidopsis  thaliana define functions for molybdopterin binding, molybdenum insertion, and molybdenum cofactor stabilization. Proc Natl Acad Sci U S A 97:6475-80 (2000) PMID:10823911
Llamas A et al. Synthesis of adenylated molybdopterin: an essential step for molybdenum insertion. J Biol Chem 279:55241-6 (2004) PMID:15504727
